Perspective on therapies for amyotrophic lateral sclerosis: can disease progression be curbed?
A perspective on therapies for amyotrophic lateral sclerosis: can disease progression be curbed?. Xiaojiao Xu, et al. Transl Neurodegener. 2021;10:29. PMC8353789, F1

General autophagy process and targets for potential drugs inducing autophagy. Autophagy can be induced by stress, energy deficiency, increased intracellular Ca2+, etc., through inhibition of the mTOR complex and subsequent activation of the ULK complex. The class III PI3K complex can be phosphorylated by ULK, subsequently catalyzing PI into PI3P and initiating autophagy. Atg9 vesicles are released from the Golgi complex and recruit the PI3K complex to downstream autophagy-related proteins. The Atg12-Atg5-Atg16L complex and LC3 are ubiquitin ligases that are indispensable for membrane elongation and closure. LC3 can be cleaved by Atg4, and the generated LC3-I binds with PE, which is mediated by the Atg12-Atg5-Atg16L complex, localized on the membranes of autophagosomes. The dynein-dynactin complex mediates the transportation of organelles along the microtubule. Mature vesicles labeled by LC3 are distributed along microtubules and LC3 colocalizes with dynein-dynactin complex. mSOD1 alters the cellular localization of dynein and inhibits the dynein-dynactin complex, impeding the transportation of autophagosomes. TFEB is regulated by mTORC1 to mediate the expression of autophagy and lysosome-related protein (atg9B and LAMP1), which in turn affects the formation of autolysosome. mSOD1 also interferes with the expression of TFEB. Rab7 regulates the formation and maturation of autolysosome, and interacts with C9ORF72. Lithium and n-butylidenephthalide enhance autophagy by inhibiting PI3K and GSK-3β, Rapamycin and Torkinib induce autophagy by inhibiting mTORC1, while carbamazepine, verapamil and trehalose initiate autophagy by activating AMPK. Also, trehalose regulates the phosphorylation and translocation of TFEB. It has been reported that ropinirole induces autophagy through a Beclin-1-dependent pathway. HDAC6 can control the fusion of autophagosomes and lysosomes. mTORC1: mechanistic target of rapamycin complex 1, ULK1: unc-51-like kinase 1, AMPK: AMP-activated protein kinase, PI3K: phosphoinositide 3-kinase, GSK-3β: glycogen synthase kinase-3β, PI: phosphatidylinositol, PI3P: phosphatidylinositol-3-phosphate, Atg: autophagy-related protein, LC3: microtubule-associated protein 1A/1B-light chain 3, PE: phosphatidyl ethanolamine, mSOD1: mutant SOD1, TFEB: transcription factor EB, LAMP1: lysosomal-associated membrane protein 1, Rab7: Ras-related protein 7

Text mining of the figure suggests these Homo sapiens genes: ATG14, MTOR, ATG13, ATG101, TFEB, HDAC6
